Analysis of the Enantioselective Effects of PCB95 in Zebrafish (Danio rerio) Embryos through Targeted Metabolomics by UPLC-MS/MS
Analysis of the Enantioselective Effects of PCB95 in Zebrafish (Danio rerio) Embryos through Targeted Metabolomics by UPLC-MS/MS. Nana Xu, et al. PLoS One. 2016;11(8):e0160584. PMC4976971, F4

Red-labeled metabolites increased in all PCB95-treated groups, and yellow-labeled metabolites increased and decreased (or stable) across different groups because of enantioselectivity. The solid lines represent direct metabolic reactions, and the dotted lines represent multiple reactions and indirect connections between two metabolites.

Automatic matches of the figure's words to Homo sapiens gene names (unchecked): BRAP
